EC 3.6.5.5: dynamin GTPase

Reaction catalysed:
- GTP + H2O = GDP + phosphate + H(+)
Comments:
- An enzyme with a molecular mass of about 100 kDa that is involved in endocytosis and is instrumental in pinching off membrane vesicles.
- Formerly EC 3.6.1.50.
Class: Hydrolases (EC 3.-.-.-) > Acting on acid anhydrides (EC 3.6.-.-) > Acting on GTP; involved in cellular and subcellular movement (EC 3.6.5.-)
Rhea reactions: GTP + H2O = GDP + phosphate + H(+) (RHEA:19669)

Swiss-Prot proteins (40 in 18 organisms):
- Arabidopsis thaliana (Mouse-ear cress): ARC5 (Q84N64), DRP2A (Q9SE83), DRP2B (Q9LQ55)
- Bos taurus (Bovine): DNM1L (Q2KIA5), DNM1 (Q08DF4), DNM2 (A6H7I5)
- Caenorhabditis elegans: drp-1 (Q8WQC9), dyn-1 (P39055)
- Danio rerio (Zebrafish) (Brachydanio rerio): dnm1l (Q7SXN5), opa1 (Q5U3A7)
- Dictyostelium discoideum (Social amoeba): dlpA (Q55F94), dlpB (Q54MH8), dlpC (Q55AX0)
- Drosophila melanogaster (Fruit fly): shi (P27619)
- Gallus gallus (Chicken): OPA1 (Q5F499)
- Homo sapiens (Human): DNM1L (O00429), DNM1 (Q05193), DNM2 (P50570), DNM3 (Q9UQ16), OPA1 (O60313)
- Mus musculus (Mouse): Dnm1l (Q8K1M6), Dnm1 (P39053), Dnm2 (P39054), Dnm3 (Q8BZ98), Opa1 (P58281)
- Nostoc punctiforme (strain ATCC 29133 / PCC 73102): Npun_R6513 (B2IZD3)
- Oncorhynchus masou (Cherry salmon) (Masu salmon): opa1 (O93248)
- Plasmodium falciparum (isolate 3D7): DYN2 (Q8IJ32)
- Pongo abelii (Sumatran orangutan) (Pongo pygmaeus abelii): OPA1 (Q5RAM3)
- Rattus norvegicus (Rat): Dnm1l (O35303), Dnm1 (P21575), Dnm2 (P39052), Dnm3 (Q08877), Opa1 (Q2TA68)
- Saccharomyces cerevisiae (strain ATCC 204508 / S288c) (Baker's yeast): DNM1 (P54861), MGM1 (P32266)
- Schizosaccharomyces pombe (strain 972 / ATCC 24843) (Fission yeast): dnm1 (Q09748), msp1 (P87320)
- Thermochaetoides thermophila (strain DSM 1495 / CBS 144.50 / DAOM 24625 / IMI 039719) (Chaetomium thermophilum): MGM1 (G0SGC7)
- Toxoplasma gondii (strain ATCC 50611 / Me49): DRPA (S8EYU3)
